Organism: Homo sapiens
Source: OmniPath curated transcription factor targets

Targets, with the resources that list them (1):
- SETD2 (SET domain containing 2, histone lysine methyltransferase): KEGG

Transcription factor: VEGFA (vascular endothelial growth factor A)
